Ligand: litorin
Type: peptide

Targets:
- BB1 receptor [Nmbr] (agonist, full agonist; pKi 8.2; rat; PMID 9325344, 10353842)
- BB2 receptor [GRPR] (agonist; pIC50 8.6-9.3; human; PMID 21729729)
- BB2 receptor [Grpr] (agonist, full agonist; pIC50 8.8; rat; PMID 21729729)
- BB2 receptor [Grpr] (agonist, full agonist; pKi 8.2; rat; PMID 9325344, 10353842)